Immunometabolic profile of IPF macrophages
Macrophage Immunometabolism in Pulmonary Homeostasis and Chronic Lung Diseases. Cong Xie, et al. Int J Biol Sci. 2025;21(15). PMC12631069, F5

Immunometabolic profile of IPF macrophages. In IPF, alveolar macrophages exhibit distinct metabolic polarization that reflects the progression from early inflammation to late-stage fibrosis. Early in disease, macrophages may adopt a glycolysis-driven M1-like phenotype associated with pro-inflammatory cytokine production, including IL-1β. As fibrosis advances, these cells shift toward an M2-like metabolic profile characterized by enhanced fatty acid oxidation, upregulated PGC-1α signaling, and sustained TGF-β secretion. Concurrent mitochondrial calcium influx amplifies oxidative phosphorylation and ROS output. Suppression of the aconitate decarboxylase 1 (ACOD1)-itaconate pathway removes an anti-inflammatory regulatory node, enabling persistent macrophage activation. Together, these metabolic changes promote fibroblast activation, collagen deposition, and irreversible tissue remodeling. AEC, alveolar epithelial cell; ECM, extracellular matrix; EMT, epithelial-mesenchymal transition; HO-1, heme oxygenase 1

Automatic matches of the figure's words to Homo sapiens gene names (unchecked): IFNG, CCL2, MTOR, ARG1, IL16, PLG, CCL18
